Reaction: 5-amino-1-(5-phospho-beta-D-ribosyl)imidazole-4-carboxamide (MNXM1103365) + D-erythro-1-(imidazol-4-yl)glycerol 3-phosphate (MNXM1422) + H(+) (MNXM1) + H2O (WATER) = 5-[(5-phospho-1-deoxy-D-ribulos-1-ylimino)methylamino]-1-(5-phospho-beta-D-ribosyl)imidazole-4-carboxamide (MNXM1408) + NH4(+) (MNXM729302)
Mass and charge balanced.
Compounds:
- 5-amino-1-(5-phospho-beta-D-ribosyl)imidazole-4-carboxamide (MNXM1103365; chebi:58475), C9H13N4O8P, charge -2, SMILES NC(=O)C1=C(N)N([C@@H]2O[C@H](COP(=O)([O-])[O-])[C@@H](O)[C@H]2O)C=N1
- D-erythro-1-(imidazol-4-yl)glycerol 3-phosphate (MNXM1422; chebi:58278), C6H9N2O6P, charge -2, SMILES O=P([O-])([O-])OC[C@@H](O)[C@@H](O)C1=CNC=N1
- H(+) (MNXM1; mnx:PROTON), H, charge 1, SMILES [H+]
- H2O (WATER; mnx:WATER), H2O, charge 0, SMILES [H]O[H]
- 5-[(5-phospho-1-deoxy-D-ribulos-1-ylimino)methylamino]-1-(5-phospho-beta-D-ribosyl)imidazole-4-carboxamide (MNXM1408; chebi:58525), C15H21N5O15P2, charge -4, SMILES NC(=O)C1=C(NC=NCC(=O)[C@H](O)[C@H](O)COP(=O)([O-])[O-])N([C@@H]2O[C@H](COP(=O)([O-])[O-])[C@@H](O)[C@H]2O)C=N1
- NH4(+) (MNXM729302; chebi:28938), H4N, charge 1, SMILES [H][N+]([H])([H])[H]

The same reaction in each source database:
- KEGG: N-(5'-Phospho-D-1'-ribulosylformimino)-5-amino-1-(5''-phospho-D-ribosyl)-4-imidazolecarboxamide + Ammonia <=> 1-(5'-Phosphoribosyl)-5-amino-4-imidazolecarboxamide + D-erythro-1-(Imidazol-4-yl)glycerol 3-phosphate + H2O
- MetaCyc: phosphoribulosylformimino-AICAR-phosphate + ammonia => D-erythro-1-(imidazol-4-yl)-glycerol 3-phosphate + 5-amino-1-(5-phospho-D-ribosyl)imidazole-4-carboxamide + H2O
- Rhea: 5-[(5-phospho-1-deoxy-D-ribulos-1-ylimino)methylamino]-1-(5-phospho-beta-D-ribosyl)imidazole-4-carboxamide + NH4(+) = D-erythro-1-(imidazol-4-yl)glycerol 3-phosphate + 5-amino-1-(5-phospho-beta-D-ribosyl)imidazole-4-carboxamide + H2O + H(+)
- ModelSEED: NH3 + phosphoribulosylformimino-AICAR-phosphate = H2O + H+ + D-erythro-imidazol-glycerol-phosphate + AICAR

Names: imidazole glycerol-phosphate synthase
EC numbers: 4.3.2.10 (imidazole glycerol-phosphate synthase)
Source identifiers: KEGG R12152, MetaCyc RXN-17900, Rhea 45184, ModelSEED rxn47493
MetaNetX MNXR151289
